Relations of Homo sapiens ALOX12-AS1 in Comparative Toxicogenomics Database, through Pathway Commons

ALOX12-AS1 is affected by acrylamide [PMID 32763439].